Organism: Homo sapiens
Source: miRTarBase
Content: experimentally tested microRNA to target interactions; genes are those of the organism named

Weak evidence from HITS-CLIP, PMID 23313552 (1):
- BTG1 (BTG anti-proliferation factor 1)

Weak evidence from PAR-CLIP, PMID 20371350 (1):
DUSP3

Weak evidence from PAR-CLIP, PMID 23592263 (2):
TMEM170A, YWHAZ

Weak evidence from PAR-CLIP, PMID 27292025 (1):
- PPIA (peptidylprolyl isomerase A)

microRNA: hsa-miR-6068
